CAF20 (SGD:S000005802)
GO-CAM causal activity model. Organism: Saccharomyces cerevisiae S288C.

Annotated activities:
- CAF20 has eukaryotic initiation factor 4E binding [direct assay: PMID 9707439]
- CAF20 acts in positive regulation of translation (part of filamentous growth) [mutant phenotype: PMID 17041186]
- CAF20 acts in negative regulation of translation [mutant phenotype: PMID 9144215]
- CAF20 acts in negative regulation of translation (input CDC33) [direct assay: PMID 9118949]
- CAF20 acts in positive regulation of cytoplasmic mRNA processing body assembly [mutant phenotype: PMID 18182159]
Other statements:
- CAF20 (located in cytoplasm) [high throughput direct assay: PMID 14562095]